Organism: Mus musculus (Mouse)

Sub-pathway: sn-glycerol 3-phosphate from glycerol
Step 1 of 1: Glycerol kinase, gene Gk, UniProt Q64516, EC 2.7.1.30
  glycerol + ATP => sn-glycerol 3-phosphate + ADP + H(+) [RHEA:21644] PMID:8884278
  Location: Mitochondrion outer membrane; Single-pass membrane protein. Nucleus. Cytoplasm, cytosol. [Isoform 3]: Mitochondrion outer membrane; Single-pass membrane protein. Nucleus. [Isoform 1]: Cytoplasm, cytosol
  Function: Kinase that plays a key role in glycerol metabolism, catalyzing its phosphorylation to produce sn-glycerol 3-phosphate. Sn-glycerol 3-phosphate is a crucial intermediate in various metabolic pathways, such as the synthesis of glycerolipids and triglycerides, glycogenesis, glycolysis and gluconeogenesis.
  Evidence for the pathway: experimental (PMID:8884278)
Step 1 of 1: Glycerol kinase 2, gene Gk2, UniProt Q9WU65, EC 2.7.1.30
  glycerol + ATP => sn-glycerol 3-phosphate + ADP + H(+) [RHEA:21644]
  Location: Mitochondrion outer membrane; Single-pass type IV membrane protein. Cytoplasm
Step 1 of 1: Glycerol kinase 5, gene Gk5, UniProt Q8BX05, EC 2.7.1.30
  glycerol + ATP => sn-glycerol 3-phosphate + ADP + H(+) [RHEA:21644] PMID:28607088
  Location: Cytoplasm
  Function: Skin-specific kinase that plays a key role in glycerol metabolism, catalyzing its phosphorylation to produce sn-glycerol 3-phosphate. Involved in skin-specific regulation of sterol regulatory element-binding protein (SREBP) processing and lipid biosynthesis.
  Evidence for the pathway: experimental (PMID:28607088)

Sub-pathway: glycerone phosphate from sn-glycerol 3-phosphate (anaerobic route)
Step 1 of 1: Glycerol-3-phosphate dehydrogenase, mitochondrial, gene Gpd2, UniProt Q64521, EC 1.1.5.3
  a quinone + sn-glycerol 3-phosphate => dihydroxyacetone phosphate + a quinol [RHEA:18977]
  Cofactors: FAD
  Regulation: Calcium-binding enhance the activity of the enzyme.
  Location: Mitochondrion inner membrane
  Function: Calcium-responsive mitochondrial glycerol-3-phosphate dehydrogenase which seems to be a key component of the pancreatic beta-cell glucose-sensing device.

Pathway: glycerol degradation via glycerol kinase pathway (polyol metabolism) in Mus musculus (Mouse).
